MNXR206541: reaction in the MetaNetX namespace

Reaction: UDP + rac-4-hydroxy-4-O-(beta-D-glucuronide)-all-trans-retinyl acetate + H(+) = UDP-alpha-D-glucuronate + 4-hydroxy-all-trans-retinyl acetate
Mass and charge balanced.

The same reaction in each source database:
- VMH RE2149C: UDP-D-glucuronate + 4-hydroxy-all-trans-retinyl acetate => h + UDP + rac-4-hydroxy-4-O-(beta-D-glucuronide)-all-trans-retinyl acetate
- VMH RE2149R: UDP-D-glucuronate + 4-hydroxy-all-trans-retinyl acetate => h + UDP + rac-4-hydroxy-4-O-(beta-D-glucuronide)-all-trans-retinyl acetate
